Relations of Homo sapiens B3GNT2 in Recon X, through Pathway Commons
These relations were computed from reaction records, so a cited paper may support only one of the underlying steps.

B3GNT2 catalyses a step that follows the step catalysed by B3GNT3 [PMID 10072769, 12855703]; B4GALT1 [PMID 1903938, 3094506, 3144273, 9405390, 9405606, 9435216 and 11 more]; B4GALT5 [PMID 1903938, 3094506, 3144273, 9405390, 9405606, 9435216 and 6 more]; SLC35D2 [PMID 9405606, 9417100, 9892646, 10393322, 10747980, 11042166 and 12 more]; ST3GAL1 [PMID 7901202, 8027041, 8288606, 8920913, 9405606, 10504389 and 6 more]; ST3GAL2 [PMID 7901202, 8027041, 8288606, 8920913, 9405606, 10504389 and 6 more].
B3GNT2 catalyses a step that precedes the step catalysed by B3GNT3 [PMID 10072769, 12855703]; B4GALT1 [PMID 1903938, 3094506, 3144273, 9405390, 9405606, 9435216 and 9 more]; B4GALT5 [PMID 1903938, 3094506, 3144273, 9405390, 9405606, 9435216 and 6 more]; CHST2 [PMID 9405606, 9722682, 10330415, 10491328, 10747980, 10913333 and 8 more]; CHST4 [PMID 9405606, 9722682, 10330415, 10491328, 10747980, 10913333 and 8 more]; CHST6 [PMID 9405606, 9722682, 10330415, 10491328, 10747980, 10913333 and 8 more]; ENTPD4 [PMID 9405606, 9556635, 10393803, 10747980, 10858452, 11042166 and 5 more].
B3GNT2 controls consumption of UDP-N-acetyl-alpha-D-glucosamine(2-) [PMID 9405606, 9417100, 9892646, 10747980, 11042166, 11283017 and 9 more]; beta-D-galactosyl-(1->4)-N-acetyl-beta-D-glucosaminyl-(1->3)-beta-D-galactosyl-(1->4)-beta-D-glucosylceramide [PMID 12855703]; poly(N-acetyllactosamine) [PMID 12855703].
B3GNT2 controls production of UDP(3-) [PMID 9405606, 9417100, 9892646, 10747980, 11042166, 11283017 and 9 more]; alpha-D-Gal-(1->3)-beta-D-Gal-(1->4)-beta-D-GlcNAc-(1->3)-beta-D-Gal-(1->4)-beta-D-Glc-(1<->1')-Cer [PMID 12855703].